2-keto-myo-inositol isomerase
Rhea reaction RHEA:25776

Enzyme classification: EC 5.3.99.11, 2-keto-myo-inositol isomerase
Equation: scyllo-inosose = scyllo-inosine
Participants:
- scyllo-inosose [myo-2-inosose]: CHEBI:17811; formula C6H10O6, charge 0; SMILES O=C1[C@@H](O)[C@H](O)[C@@H](O)[C@H](O)[C@H]1O
- scyllo-inosine [2D-2,3,5/4,6-pentahydroxycyclohexanone]: CHEBI:50920; formula C6H10O6, charge 0; SMILES O=C1[C@H](O)[C@H](O)[C@@H](O)[C@H](O)[C@H]1O
Reaction SMILES (left to right): O=C1[C@@H](O)[C@H](O)[C@@H](O)[C@H](O)[C@H]1O>>O=C1[C@H](O)[C@H](O)[C@@H](O)[C@H](O)[C@H]1O
Status: approved, chemically balanced.
Cross-references: KEGG R09952; MetaCyc RXN-14178

Enzymes curated in Swiss-Prot (4 proteins, 4 organisms):
- Bacillus subtilis (strain 168): iolI, Inosose isomerase (P42419; experimental; PMID:16461681)
- Bacillus licheniformis (strain ATCC 14580 / DSM 13 / JCM 2505 / CCUG 7422 / NBRC 12200 / NCIMB 9375 / NCTC 10341 / NRRL NRS-1264 / Gibson 46): iolI, Inosose isomerase (Q65D08)
- Bacillus velezensis (strain DSM 23117 / BGSC 10A6 / LMG 26770 / FZB42) (Bacillus amyloliquefaciens subsp. plantarum): iolI, Inosose isomerase (A7ZAH3)
- Halalkalibacterium halodurans (strain ATCC BAA-125 / DSM 18197 / FERM 7344 / JCM 9153 / C-125) (Bacillus halodurans): iolI, Inosose isomerase (Q9KAH2)

Literature: PMID:16461681, PMID:12112707
